L-arginine biosynthesis in Mycobacterium bovis (strain BCG / Tokyo 172 / ATCC 35737 / TMC 1019)

Class: Amino-acid biosynthesis

Regulator: Arginine repressor, gene argR (JTY_1671), UniProt C1ANT0
  Location: Cytoplasm
  Function: Regulates arginine biosynthesis genes.

Sub-pathway: L-arginine from L-ornithine and carbamoyl phosphate
Step 2 of 3: Argininosuccinate synthase, gene argG (JTY_1672), UniProt C1ANT1, EC 6.3.4.5
  L-citrulline + L-aspartate + ATP = 2-(N(omega)-L-arginino)succinate + AMP + diphosphate + H(+) [RHEA:10932]
  Location: Cytoplasm
  Evidence for the pathway: by sequence model
Step 3 of 3: Argininosuccinate lyase, gene argH (JTY_1673), UniProt C1ANT2, EC 4.3.2.1
  2-(N(omega)-L-arginino)succinate = fumarate + L-arginine [RHEA:24020]
  Location: Cytoplasm
  Evidence for the pathway: by sequence model

Sub-pathway: N(2)-acetyl-L-ornithine from L-glutamate
Step 2 of 4: Acetylglutamate kinase, gene argB (JTY_1668), UniProt C1ANS7, EC 2.7.2.8
  N-acetyl-L-glutamate + ATP = N-acetyl-L-glutamyl 5-phosphate + ADP [RHEA:14629]
  Location: Cytoplasm
  Evidence for the pathway: by sequence model
Step 3 of 4: N-acetyl-gamma-glutamyl-phosphate reductase, gene argC (JTY_1666), UniProt C1ANS5, EC 1.2.1.38
  N-acetyl-L-glutamate 5-semialdehyde + phosphate + NADP(+) = N-acetyl-L-glutamyl 5-phosphate + NADPH + H(+) [RHEA:21588]
  Location: Cytoplasm
  Evidence for the pathway: by sequence model
